Reaction catalysed:
- an N(1)-methylpseudouridine in rRNA + S-adenosyl-L-methionine = N(1)-methyl-N(3)-[(3S)-3-amino-3-carboxypropyl]pseudouridine in rRNA + S-methyl-5'-thioadenosine + H(+)
Rhea reactions: an N(1)-methylpseudouridine in rRNA + S-adenosyl-L-methionine = N(1)-methyl-N(3)-[(3S)-3-amino-3-carboxypropyl]pseudouridine in rRNA + S-methyl-5'-thioadenosine + H(+) (RHEA:63296)

Swiss-Prot proteins (26 in 26 organisms):
- Halobacterium salinarum (strain ATCC 29341 / DSM 671 / R1): OE_3895F (B0R700)
- Halobacterium salinarum (strain ATCC 700922 / JCM 11081 / NRC-1) (Halobacterium halobium): VNG_2075C (Q9HNJ6)
- Homo sapiens (Human): TSR3 (Q9UJK0)
- Methanobrevibacter smithii (strain ATCC 35061 / DSM 861 / OCM 144 / PS): Msm_0126 (A5UJF3)
- Methanocaldococcus jannaschii (strain ATCC 43067 / DSM 2661 / JAL-1 / JCM 10045 / NBRC 100440) (Methanococcus jannaschii): MJ0708 (Q58118)
- Methanococcoides burtonii (strain DSM 6242 / NBRC 107633 / OCM 468 / ACE-M): Mbur_0088 (Q12ZL9)
- Methanopyrus kandleri (strain AV19 / DSM 6324 / JCM 9639 / NBRC 100938): MK0638 (Q8TXM4)
- Methanosarcina acetivorans (strain ATCC 35395 / DSM 2834 / JCM 12185 / C2A): MA_2508 (Q8TMY6)
- Methanosarcina barkeri (strain Fusaro / DSM 804): Mbar_A2412 (Q469W0)
- Methanosarcina mazei (strain ATCC BAA-159 / DSM 3647 / Goe1 / Go1 / JCM 11833 / OCM 88) (Methanosarcina frisia): MM_3074 (Q8PSK5)
- Methanosphaera stadtmanae (strain ATCC 43021 / DSM 3091 / JCM 11832 / MCB-3): Msp_1293 (Q2NET3)
- Methanothermobacter thermautotrophicus (strain ATCC 29096 / DSM 1053 / JCM 10044 / NBRC 100330 / Delta H) (Methanobacterium thermoautotrophicum): MTH_554 (O26654)
- Mus musculus (Mouse): Tsr3 (Q5HZH2)
- Saccharolobus islandicus (strain L.S.2.15 / Lassen #1) (Sulfolobus islandicus): LS215_1685 (C3MQM6)
- Saccharolobus islandicus (strain M.14.25 / Kamchatka #1) (Sulfolobus islandicus): M1425_1577 (C3MWA4)
- Saccharolobus islandicus (strain M.16.27) (Sulfolobus islandicus): M1627_1693 (C3N6E6)
- Saccharolobus islandicus (strain M.16.4 / Kamchatka #3) (Sulfolobus islandicus): M164_1574 (C4KHW1)
- Saccharolobus islandicus (strain Y.G.57.14 / Yellowstone #1) (Sulfolobus islandicus): YG5714_1581 (C3NEV4)
- Saccharolobus islandicus (strain Y.N.15.51 / Yellowstone #2) (Sulfolobus islandicus): YN1551_1255 (C3NGU0)
- Saccharolobus solfataricus (strain ATCC 35092 / DSM 1617 / JCM 11322 / P2) (Sulfolobus solfataricus): SSO0551 (Q9UWV6)
- Saccharomyces cerevisiae (strain ATCC 204508 / S288c) (Baker's yeast): TSR3 (Q12094)
- Schizosaccharomyces pombe (strain 972 / ATCC 24843) (Fission yeast): tsr3 (Q10409)
- Sulfurisphaera tokodaii (strain DSM 16993 / JCM 10545 / NBRC 100140 / 7) (Sulfolobus tokodaii): STK_03110 (Q975W6)
- Thermoplasma acidophilum (strain ATCC 25905 / DSM 1728 / JCM 9062 / NBRC 15155 / AMRC-C165): Ta0023 (Q9HM46)
- Thermoplasma volcanium (strain ATCC 51530 / DSM 4299 / JCM 9571 / NBRC 15438 / GSS1): TV0075 (Q97CM6)
- Vulcanisaeta distributa (strain DSM 14429 / JCM 11212 / NBRC 100878 / IC-017): Vdis_0418 (E1QU22)

This is EC 2.5.1.157, rRNA small subunit aminocarboxypropyltransferase.
Class: Transferases (EC 2.-.-.-) > Transferring alkyl or aryl groups, other than methyl groups (EC 2.5.-.-) > Transferring alkyl or aryl groups, other than methyl groups (EC 2.5.1.-)
Comments:
- The enzyme, found in all eukaryotes and some archaea, catalyzes the final step in production of the modified rRNA nucleotide N(1)-methyl-N(3)-[(3S)-aminocarboxypropyl]-pseudouridine (m(1)acp(3)psi).
- This modified nucleotide is present in the small subunit of ribosomal RNA (18S in eukaryotes and 16S in archaea). cf. EC 2.5.1.114 and EC 2.5.1.108.
